Pathway: 5-phospho-alpha-D-ribose 1-diphosphate biosynthesis
Organism: Clostridium perfringens (strain 13 / Type A)

Class: Metabolic intermediate biosynthesis

Sub-pathway: 5-phospho-alpha-D-ribose 1-diphosphate from D-ribose 5-phosphate (route I)
Step 1 of 1: Ribose-phosphate pyrophosphokinase, gene prs (CPE2489), UniProt Q8XHJ4, EC 2.7.6.1
  D-ribose 5-phosphate + ATP = 5-phospho-alpha-D-ribose 1-diphosphate + AMP + H(+) [RHEA:15609]
  Cofactors: Mg(2+)
  Location: Cytoplasm
  Function: Involved in the biosynthesis of the central metabolite phospho-alpha-D-ribosyl-1-pyrophosphate (PRPP) via the transfer of pyrophosphoryl group from ATP to 1-hydroxyl of ribose-5-phosphate (Rib-5-P).
  Evidence for the pathway: by sequence model
